ccdc85b (ZFIN:ZDB-GENE-060130-56)
GO-CAM causal activity model. Organism: Danio rerio.

Annotated activities:
- ccdc85b acts causally upstream of or within neural tube closure [mutant phenotype: PMID 25009281]